raubasine
Mus musculus, Comparative Toxicogenomics Database, MeSH C005709

Raubasine results in increased expression of protein:
- Casp3, Il1b, Il6, Tnf (PMID 38064316)

Raubasine results in increased secretion of protein:
- Il1b, Il6, Tnf (PMID 38064316)

Raubasine results in increased cleavage of protein:
- Gsdme (PMID 38064316)

Interactions in context:
- CASP3 protein affects the reaction [raubasine results in increased secretion of IL1B protein] (PMID 38064316)
- CASP3 protein affects the reaction [raubasine results in increased secretion of IL6 protein] (PMID 38064316)
- CASP3 protein affects the reaction [raubasine results in increased secretion of TNF protein] (PMID 38064316)
- [Acetylcysteine co-treated with raubasine] results in increased secretion of IL1B protein (PMID 38064316)
- [Acetylcysteine co-treated with raubasine] results in increased secretion of IL6 protein (PMID 38064316)
- [Acetylcysteine co-treated with raubasine] results in increased secretion of TNF protein (PMID 38064316)

Effects on cell and tissue processes:
- raubasine results in decreased cell growth, in Liver, Cell Line, Tumor (PMID 38064316)
- [Acetylcysteine co-treated with raubasine] results in decreased cellular metabolic process, in Liver, Cell Line, Tumor (PMID 38064316)
- CASP3 protein affects the reaction [raubasine results in decreased cellular metabolic process], in Liver, Cell Line, Tumor (PMID 38064316)
- raubasine results in decreased cellular metabolic process, in Liver, Cell Line, Tumor (PMID 38064316)
- [Acetylcysteine co-treated with raubasine] results in increased pyroptosis, in Liver, Cell Line, Tumor (PMID 38064316)
- raubasine results in increased pyroptosis, in Liver, Cell Line, Tumor (PMID 38064316)
- [Acetylcysteine co-treated with raubasine] results in increased reactive oxygen species metabolic process, in Liver, Cell Line, Tumor (PMID 38064316)
- [[Acetylcysteine co-treated with raubasine] results in increased reactive oxygen species metabolic process] which results in increased abundance of Reactive Oxygen Species, in Liver, Cell Line, Tumor (PMID 38064316)
- raubasine results in increased reactive oxygen species metabolic process, in Liver, Cell Line, Tumor (PMID 38064316)
- [raubasine results in increased reactive oxygen species metabolic process] which results in increased abundance of Reactive Oxygen Species, in Liver, Cell Line, Tumor (PMID 38064316)
